Text mining of the figure suggests these Homo sapiens genes: CDC7, YWHAE, STAG3, DBF4, SPO11, NCAPH, XPO1, CCNE1, CCNF, DMC1, MDM2, SMC2, HEPACAM, STK11, KIF11, ID4, NCAPD3, ZWINT, BUB1, ORC2, PRC1, CEP250, CHFR, KNTC1, NEK3

Caption: Analysis of the overlap between our combined approach and Nermal for the GO biological process term “Cell cycle process” (GO:0022402). Top 150 of either our combined ranking or Nermal alone were analyzed for GO term “DNA repair” (GO:0006281) and these genes were discarded. The remaining lists (Ranking combination scheme: 89 genes and Nermal: 88 genes) were further compared. In total, 7 genes were found in common (BACH1, NFE2L3, DDX11, CHEK2, MAPT, BUB1B, UBASH3A). A combined list of the remaining genes (Ranking: 81 genes and Nermal: 82 genes; total 163 genes) was analyzed with the Genomatix Pathway System (GePS). The biological process term “Cell cycle process” was the most enriched (P-value: 4.83E−25). The relation between the different cell cycle proteins is depicted (red: candidates combined ranking scheme, blue: candidates Nermal).
Paper: A Protein Prioritization Approach Tailored for the FA/BRCA Pathway. Anneke Haitjema, et al. PLoS One. 2013;8(4):e62017. PMC3631253, F4
Pathway figure: A Protein Prioritization Approach Tailored for the FA/BRCA Pathway
